MNXR112466: 7-isopropyl-4-methyloxepan-2-one lactonohydrolase

Reaction: H(+) (MNXM1) + (3R,6S)-6-hydroxy-3,7-dimethyloctanoate (MNXM2890) = (4R,7S)-7-isopropyl-4-methyloxepan-2-one (MNXM2893) + H2O (WATER)
Mass and charge balanced.
Compounds:
- H(+) (MNXM1; mnx:PROTON), H, charge 1, SMILES [H+]
- (3R,6S)-6-hydroxy-3,7-dimethyloctanoate (MNXM2890; chebi:64221), C10H19O3, charge -1, SMILES CC(C)[C@@H](O)CC[C@@H](C)CC(=O)[O-]
- (4R,7S)-7-isopropyl-4-methyloxepan-2-one (MNXM2893; chebi:50250), C10H18O2, charge 0, SMILES CC(C)[C@@H]1CC[C@@H](C)CC(=O)O1
- H2O (WATER; mnx:WATER), H2O, charge 0, SMILES [H]O[H]
EC numbers: 3.1.1.83 (monoterpene epsilon-lactone hydrolase)

The same reaction in each source database:
- KEGG R08979 (7-isopropyl-4-methyloxepan-2-one lactonohydrolase): 7-Isopropyl-4-methyloxepan-2-one + H2O <=> 6-Hydroxy-3,7-dimethyloctanoate
- MetaCyc RXN-14247: (4R,7S)-7-isopropyl-4-methyloxepan-2-one + H2O => (3R,6S)-6-hydroxy-3,7-dimethyloctanoate + H+
- MetaCyc RXN-9984: a 7-isopropyl-4-methyloxepan-2-one + H2O => a 6-hydroxy-3,7-dimethyloctanoate + H+
- Rhea 32591: (4R,7S)-7-isopropyl-4-methyloxepan-2-one + H2O = (3R,6S)-6-hydroxy-3,7-dimethyloctanoate + H(+)
- Rhea 32595: 7-isopropyl-4-methyloxepan-2-one + H2O = 6-hydroxy-3,7-dimethyloctanoate + H(+)
- ModelSEED rxn14397 (7-isopropyl-4-methyloxepan-2-one lactonohydrolase; R08979): H2O + 7-Isopropyl-4-methyloxepan-2-one = H+ + 6-Hydroxy-3,7-dimethyloctanoate
- ModelSEED rxn15886 (7-isopropyl-4-methyloxepan-2-one lactonohydrolase; R08979): H2O + Mentholactone = H+ + 6-Hydroxy-3,7-dimethyloctanoate
- ModelSEED rxn25959 (monoterpene epsilon-lactone hydrolase; MLH; RXN-9984.c; isoprop(en)ylmethyloxepan-2-one lactonohydrolase): H2O + 7-isopropyl-4-methyloxepan-2-ones = H+ + 6-Hydroxy-37-dimethyloctanoate
- ModelSEED rxn48365: H2O + Mentholactone = H+ + (3R,6S)-6-hydroxy-3,7-dimethyloctanoate
